L3MBTL2 (l(3)mbt-like 2 (Drosophila))
Signalling relations curated in SPIKE. Organism: Homo sapiens.

- Interacts with: STAM2 (IP) [PMID 16189514, 16713569]; PHF10 (IP) [PMID 16189514]